Reaction: (1R,4S)-isodihydrocarvone (MNXM1159) = (1R,2R,4S)-isodihydrocarveol (MNXM4903)
Not balanced or not checked.
Compounds:
- (1R,4S)-isodihydrocarvone (MNXM1159; chebi:155), C10H16O, charge 0, SMILES C=C(C)[C@H]1CC[C@@H](C)C(=O)C1
- (1R,2R,4S)-isodihydrocarveol (MNXM4903; chebi:150), C10H18O, charge 0, SMILES C=C(C)[C@H]1CC[C@@H](C)[C@H](O)C1

The same reaction in each source database:
- ModelSEED: (1R,2R,4S)-Iso-dihydrocarveol = 2 H+ + (1R,4S)-Iso-dihydrocarvone

Names: menth-8-en-2-ol:NAD+ oxidoreductase; (1R,2R,4S)-iso-dihydrocarveol dehydrogenase; R06377; dihydrocarveol dehydrogenase
EC numbers: 1.1.1.296 (dihydrocarveol dehydrogenase)
Source identifiers: ModelSEED rxn04243
MetaNetX MNXR134621
